interleukin 6 receptor
KEGG ortholog K05055
Symbol: IL6R, CD126

Pathways
  EGFR tyrosine kinase inhibitor resistance (map01521)
  Cytokine-cytokine receptor interaction (map04060)
  Viral protein interaction with cytokine and cytokine receptor (map04061)
  HIF-1 signaling pathway (map04066)
  PI3K-Akt signaling pathway (map04151)
  JAK-STAT signaling pathway (map04630)
  Hematopoietic cell lineage (map04640)
  Th17 cell differentiation (map04659)
  Non-alcoholic fatty liver disease (map04932)
  Human cytomegalovirus infection (map05163)
  Coronavirus disease - COVID-19 (map05171)
  Pathways in cancer (map05200)

Diseases
  Hyper-IgE syndrome (H01968)

Functional classification
  KEGG Orthology (KO) > Brite Hierarchies > Protein families: signaling and cellular processes > Cytokine receptors
  KEGG Orthology (KO) > Brite Hierarchies > Protein families: signaling and cellular processes > CD molecules
  Cytokine receptors > Interleukin receptor families > IL6/12 receptor family
  CD molecules > Proteins

Genes in model organisms
  Homo sapiens (human): IL6R
  Mus musculus (house mouse): Il6ra
  Rattus norvegicus (rat): Il6r
  Danio rerio (zebrafish): il6r

Cross-references
  GO: 0004915

References
  Schooltink H et al. Structural and functional studies on the human hepatic interleukin-6 receptor. Molecular cloning and overexpression in HepG2 cells. Biochem J 277 ( Pt 3):659-64 (1991) PMID:1872801
